Pathway: 1,4-dihydroxy-2-naphthoate biosynthesis
Organism: Mycobacterium tuberculosis (strain CDC 1551 / Oshkosh)

Class: Quinol/quinone metabolism

Sub-pathway: 1,4-dihydroxy-2-naphthoate from chorismate
Step 1 of 7: Putative isochorismate synthase MenF, gene menF (MT3311), UniProt P9WFW8, EC 5.4.4.2
  chorismate = isochorismate [RHEA:18985]
  Cofactors: Mg(2+)
  Function: Catalyzes the conversion of chorismate to isochorismate.
  Evidence for the pathway: by similarity
Step 2 of 7: 2-succinyl-5-enolpyruvyl-6-hydroxy-3-cyclohexene-1-carboxylate synthase, gene menD (MT0581), UniProt P9WK10, EC 2.2.1.9
  isochorismate + 2-oxoglutarate + H(+) = 5-enolpyruvoyl-6-hydroxy-2-succinyl-cyclohex-3-ene-1-carboxylate + CO2 [RHEA:25593]
  Cofactors: Mg(2+), Mn(2+), thiamine diphosphate
  Function: Catalyzes the thiamine diphosphate-dependent decarboxylation of 2-oxoglutarate and the subsequent addition of the resulting succinic semialdehyde-thiamine pyrophosphate anion to isochorismate to yield 2-succinyl-5-enolpyruvyl-6-hydroxy-3-cyclohexene-1-carboxylate (SEPHCHC).
  Evidence for the pathway: by sequence model
Step 4 of 7: o-succinylbenzoate synthase, gene menC (MT0579), UniProt P9WJP2, EC 4.2.1.113
  (1R,6R)-6-hydroxy-2-succinyl-cyclohexa-2,4-diene-1-carboxylate = 2-succinylbenzoate + H2O [RHEA:10196]
  Cofactors: a divalent metal cation
  Function: Converts 2-succinyl-6-hydroxy-2,4-cyclohexadiene-1-carboxylate (SHCHC) to 2-succinylbenzoate (OSB).
  Evidence for the pathway: by sequence model
Step 5 of 7: Probable 2-succinylbenzoate--CoA ligase, gene menE (MT0567), UniProt P9WQ38, EC 6.2.1.26
  2-succinylbenzoate + ATP + CoA = 2-succinylbenzoyl-CoA + AMP + diphosphate [RHEA:17009]
  Function: Converts 2-succinylbenzoate (OSB) to 2-succinylbenzoyl-CoA (OSB-CoA). May be involved in the biosynthesis of menaquinone (By similarity).
Step 6 of 7: 1,4-dihydroxy-2-naphthoyl-CoA synthase, gene menB (MT0573), UniProt P9WNP4, EC 4.1.3.36
  2-succinylbenzoyl-CoA + H(+) = 1,4-dihydroxy-2-naphthoyl-CoA + H2O [RHEA:26562]
  Evidence for the pathway: by sequence model
